Caption: Here, we provide a target for the non-canonical Wnt signaling pathway mediated by the MOM-5/Frizzled receptor, CED-12/ELMO, and CED-10/Rac [], placing MOM-5 and small GTPases upstream of UNC-5 to negatively regulate unc-5 and determine the polarity of phase 3 DTC migration. MIG-2/RhoG had been shown to function as an activator of CED-12/ELMO by recruiting the ELMO/DOCK180 complex to the plasma membrane during engulfment of apoptotic cells []. It is possible that also in the DTCs MIG-2/RhoG functions upstream of CED-12/ELMO to regulate CED-10/Rac. Ligand in red, small GTPase signaling molecules in orange, and receptors in Green.
Paper: The Wnt Frizzled Receptor MOM-5 Regulates the UNC-5 Netrin Receptor through Small GTPase-Dependent Signaling to Determine the Polarity of Migrating Cells. Naomi Levy-Strumpf, et al. PLoS Genet. 2015 Aug;11(8):e1005446. PMC4546399, Fig 10
Pathway figure: Wnt Frizzled Receptor MOM-5 Regulates the UNC-5 Netrin Receptor through Small GTPase-Dependent Signaling to Determine the Polarity of Migrating Cells
